Benzoyl-CoA Degradation (MetaCyc pathway class)

ModelSEED biochemistry holds 22 reactions in this class.

Broader classes: Aromatic Compound Degradation; Degradation/Utilization/Assimilation

Pathways whose reactions all fall in this class (3):
- benzoyl-CoA degradation I (aerobic) (7 reactions)
- benzoyl-CoA degradation II (anaerobic) (8 reactions)
- benzoyl-CoA degradation III (anaerobic) (11 reactions)